MNXR185361: reaction in the MetaNetX namespace

Reaction: 2 (R)-3-Hydroxyacyl-[acyl-carrier protein] (MNXM738489) + H2O (WATER) = 2 ACP (MNXM740696) + 3-3-HAAs (MNXM741825)
Not balanced or not checked.

The same reaction in each source database:
- ModelSEED rxn43776: H2O + 2 (R)-3-Hydroxyacyl-[acyl-carrier protein] = H+ + 2 ACP + 3-3-HAAs
